PSIP1: innate immunity interactions
Curated in InnateDB. Organism: Homo sapiens.

- MIR155 interacts with PSIP1 (transcriptional regulation; MIR155 rna, PSIP1 rna). enzymatic study, epithelial cell, embryonic kidney cell line, PMID 23028330